3-(pyridin-3-ylsulfonyl)-5-(trifluoromethyl)-2H-chromen-2-one
Homo sapiens, Comparative Toxicogenomics Database, MeSH C000623021

3-(pyridin-3-ylsulfonyl)-5-(trifluoromethyl)-2H-chromen-2-one results in increased expression of mRNA:
- FTH1, G6PD, GCLC, GCLM, GSR, HMOX1, NFE2L2, NQO1, PGD, TXNRD1 (PMID 28790194)

3-(pyridin-3-ylsulfonyl)-5-(trifluoromethyl)-2H-chromen-2-one results in increased expression of protein:
- HMOX1 (PMID 28790194)

3-(pyridin-3-ylsulfonyl)-5-(trifluoromethyl)-2H-chromen-2-one affects the localization of protein:
- NFE2L2 (PMID 28790194)

3-(pyridin-3-ylsulfonyl)-5-(trifluoromethyl)-2H-chromen-2-one results in increased activity of protein:
- NQO1 (PMID 28790194)

Interactions in context:
- NFE2L2 protein affects the reaction [3-(pyridin-3-ylsulfonyl)-5-(trifluoromethyl)-2H-chromen-2-one results in increased expression of FTH1 mRNA] (PMID 28790194)
- NFE2L2 protein affects the reaction [3-(pyridin-3-ylsulfonyl)-5-(trifluoromethyl)-2H-chromen-2-one results in increased expression of G6PD mRNA] (PMID 28790194)
- NFE2L2 protein affects the reaction [3-(pyridin-3-ylsulfonyl)-5-(trifluoromethyl)-2H-chromen-2-one results in increased expression of GCLC mRNA] (PMID 28790194)
- NFE2L2 protein affects the reaction [3-(pyridin-3-ylsulfonyl)-5-(trifluoromethyl)-2H-chromen-2-one results in increased expression of GCLM mRNA] (PMID 28790194)
- NFE2L2 protein affects the reaction [3-(pyridin-3-ylsulfonyl)-5-(trifluoromethyl)-2H-chromen-2-one results in increased expression of GSR mRNA] (PMID 28790194)
- NFE2L2 protein affects the reaction [3-(pyridin-3-ylsulfonyl)-5-(trifluoromethyl)-2H-chromen-2-one results in increased expression of HMOX1 mRNA] (PMID 28790194)
- NFE2L2 protein affects the reaction [3-(pyridin-3-ylsulfonyl)-5-(trifluoromethyl)-2H-chromen-2-one results in increased expression of HMOX1 protein] (PMID 28790194)
- NFE2L2 protein affects the reaction [3-(pyridin-3-ylsulfonyl)-5-(trifluoromethyl)-2H-chromen-2-one results in increased activity of NQO1 protein] (PMID 28790194)
- NFE2L2 protein affects the reaction [3-(pyridin-3-ylsulfonyl)-5-(trifluoromethyl)-2H-chromen-2-one results in increased expression of NQO1 mRNA] (PMID 28790194)
- NFE2L2 protein affects the reaction [3-(pyridin-3-ylsulfonyl)-5-(trifluoromethyl)-2H-chromen-2-one results in increased expression of PGD mRNA] (PMID 28790194)

Effects on cell and tissue processes:
- 3-(pyridin-3-ylsulfonyl)-5-(trifluoromethyl)-2H-chromen-2-one inhibits the reaction [tert-Butylhydroperoxide results in decreased glutathione biosynthetic process], in Bronchi, Epithelial Cells (PMID 28790194)
